Organism: Pseudomonas syringae pv. tomato (strain ATCC BAA-871 / DC3000)

Sub-pathway: glycolate from 2-phosphoglycolate
Step 1 of 1: Phosphoglycolate phosphatase, gene PSPTO_0567, UniProt Q88A30, EC 3.1.3.18
  2-phosphoglycolate + H2O = glycolate + phosphate [RHEA:14369]
  Cofactors: Mg(2+)
  Function: Specifically catalyzes the dephosphorylation of 2-phosphoglycolate. Is involved in the dissimilation of the intracellular 2-phosphoglycolate formed during the DNA repair of 3'-phosphoglycolate ends, a major class of DNA lesions induced by oxidative stress.
  Evidence for the pathway: by sequence model

Pathway: glycolate biosynthesis (organic acid metabolism) in Pseudomonas syringae pv. tomato (strain ATCC BAA-871 / DC3000).
